# Hypogammaglobulinemia
Organism: Homo sapiens
Source: DisGeNet, disease

Members (9):
BLNK, BTK, CD19, CD79A, CD79B, IGHM, IGLL1, LRRC8A, TCF3